Relations of Homo sapiens PTPN14 in HumanCyc, through Pathway Commons
The pairs below are inferred automatically from reactions and complexes. Any citations are for those, not for the pair itself.

PTPN14 catalyses a step that precedes the step catalysed by SELENOO [PMID 30270044]; TPST1 [PMID 9501187]; TPST2.